Prenyl-L-cysteine (cpd04131) in ModelSEED biochemistry

formula C8H15NO2S, charge 0, mass 189.0; SMILES CC(C)=CCSC[C@H]([NH3+])C(=O)[O-]; InChIKey ULHWZNASVJIOEM-ZETCQYMHSA-N

Synonyms: S-Prenyl-L-cysteine; S-prenyl-L-cysteine

KEGG C06751; MetaCyc S-PRENYL-L-CYSTEINE

Consumed in:
- H2O + O2 + Prenyl-L-cysteine <=> H2O2 + L-Cysteine + Prenal (rxn05089, EC 1.8.3.5)
- H2O + O2 + Prenyl-L-cysteine => H2O2 + L-Cysteine + 3-Methylbut-2-enal (rxn30569, EC 1.8.3.5, 1.8.3.5-)